Type: protein
Organism: Homo sapiens

Targets:
1. [this protein] up-regulates NOTCH1 (indirect). PMID 20443831
2. [this protein] up-regulates Proliferation (phenotype) (indirect). PMID 11731443, PMID 18177723
3. [this protein] down-regulates the activity of Adipogenesis (phenotype) (indirect). PMID 15713663
4. [this protein] down-regulates Skeletal_muscle_differentiation (phenotype) (indirect). PMID 20219869
5. [this protein] up-regulates CDK4 by binding. PMID 23562856, PMID 7736585
6. [this protein] up-regulates HDAC2 by binding. PMID 15713663
7. [this protein] up-regulates HDAC3 by binding. PMID 15713663
8. [this protein] is a component of CyclinD/CDK4 (complex). PMID 7736585
9. [this protein] is a component of CyclinD1/CDK6 (complex). PMID 8114739
10. [this protein] increases the expression of MSI1 by transcriptional regulation (indirect). PMID 20443831

Regulator: CCND1
Identifier: P24385
Protein name: G1/S-specific cyclin-D1